MNXR110649: R06924

Reaction: 2-hydroxyisophthalic acid + H2O2 = 3-formylsalicylic acid + O2 + H2O
Mass and charge balanced.
Compounds:
- 2-hydroxyisophthalic acid (MNXM6730; chebi:19643), C8H6O5, charge 0, SMILES O=C(O)C1=CC=CC(C(=O)O)=C1O
- H2O2 (MNXM732620; chebi:16240), H2O2, charge 0, SMILES [H]OO[H]
- 3-formylsalicylic acid (MNXM6799; chebi:34334), C8H6O4, charge 0, SMILES O=CC1=CC=CC(C(=O)O)=C1O
- O2 (MNXM735438; chebi:15379), O2, charge 0, SMILES O=O
- H2O (WATER; mnx:WATER), H2O, charge 0, SMILES [H]O[H]
EC numbers: 1.2.3.-

The same reaction in each source database:
- KEGG R06924: 3-Formylsalicylic acid + Oxygen + H2O <=> 2-Hydroxyisophthalic acid + Hydrogen peroxide
- ModelSEED rxn04733 (R06924): H2O + O2 + 3-Formylsalicylic acid = H2O2 + H+ + 2-Hydroxyisophthalic acid
